Pathway figure: Nicotinamide in the prevention of breast cancer recurrences?
Paper: Nicotinamide in the prevention of breast cancer recurrences?. Giulia Dell’Omo, et al. Oncotarget. 2019 Sep 17;10(53):5495-5496. PMC6756865, F1
Text mining of the figure suggests these Homo sapiens genes: TP53, SIRT1

Caption: The enzymatic inhibition by these molecules stimulates the anti-proliferative p53/P21 pathway reducing the risk of invasive breast cancer insurgence.
